8-Dehydro-3-deoxy-D-manno-octulosonate
KEGG compound C21332
Also called: 3,8-Dideoxy-8-oxo-D-manno-octulosonate

[Properties]
* Formula: C8H12O8
* Exact mass: 236.0532
* Mol weight: 236.18

[Reactions]
* 3-Deoxy-D-manno-octulosonate + Oxygen <=> 8-Dehydro-3-deoxy-D-manno-octulosonate + Hydrogen peroxide (R11394, EC 1.1.3.48)
* 8-Amino-3,8-dideoxy-D-manno-octulosonate + 2-Oxoglutarate <=> 8-Dehydro-3-deoxy-D-manno-octulosonate + L-Glutamate (R11395, EC 2.6.1.109)

[Cross-references]
* PubChem: 319075056
* ChEBI: 190256
